EC 1.1.1.218: morphine 6-dehydrogenase (BRENDA)
Reaction: morphine + NAD(P)+ = morphinone + NAD(P)H + H+
Class: Oxidoreductases > Acting on the CH-OH group of donors > With NAD+ or NADP+ as acceptor
Synonyms: AKR1C34, M6DH, More, morphine 6-dehydrogenase, morphine-6-dehydrogenase, naloxone reductase
BRENDA pathways: morphine biosynthesis
KEGG pathways: Biosynthesis of secondary metabolites; Isoquinoline alkaloid biosynthesis
MetaCyc pathways: morphine biosynthesis

Protein:
- Cavia porcellus, Cavia porcellus Hartley, Homo sapiens [Yamano 1985, Yamano 1986, Todaka 2005]
- Japanese white rabbit; Oryctolagus cuniculus [Yamano 1997a]
- M10; Pseudomonas putida, Pseudomonas putida M10 [Bruce 1990, Bruce 1991, Walker 1996, Walker 2000]
- Syrian hamster; Mesocricetus auratus [Todaka 2000]
- Wistar; Rattus norvegicus, Rattus norvegicus Wistar [Yamano 1997b]
- AKR1C34 (A0A097ZMY7); Mesocricetus auratus [Endo 2015]
- J7M9D0; Oryctolagus cuniculus [Endo 2013]

Reaction and mechanism:
- morphine + NAD(P)+ = morphinone + NAD(P)H + H+ (dehydrogenation of the 6-hydroxy group of morphine derivatives having a 7,8-unsaturated bond); Cavia porcellus [Yamano 1985]

Natural substrates and products:
- codeine + NADP+ -> codeinone + NADPH (codeine as the sole carbon and energy source); Pseudomonas putida, Pseudomonas putida M10 [Bruce 1990]
- morphine + NAD+ -> ?; Mesocricetus auratus [Endo 2015]
- morphine + NAD+ -> morphinone + NADH + H+; Oryctolagus cuniculus [Endo 2013]
- morphine + NADP+ -> morphinone + NADPH (highly specific alkaloid dehydrogenase, oxidizing only the C-6 hydroxy group of morphine and codeine, morphine as the sole carbon and energy source); Pseudomonas putida, Pseudomonas putida M10 [Bruce 1990, Bruce 1991]

Substrates and products:
- the enzyme AKR1C34 shows 3alpha/17beta/20alpha-hydroxysteroid dehydrogenase activities, EC 1.1.1.239, detailed overview. Ala54 plays a critical role in non-/recognition of the steroidal substrates. Reaction products identification by thin-layer chromatography (TLC) and liquid chromatography/mass spectrometry (LC/MS); Mesocricetus auratus [Endo 2015]
- the enzyme shows NAD+-dependent dehydrogenase activity towards other nonsteroidal alicyclic alcohols and 3alpha/17beta-hydroxy-C18/C19/C21-steroids, detailed overview; Oryctolagus cuniculus [Endo 2013]
- 1-indanol + NADP+ -> 1-indanone + NADPH; Oryctolagus cuniculus [Yamano 1997a]
- 3-hydroxyhexobarbital + NADP+ -> ? (does not serve as a substrate for guinea pig enzyme); Oryctolagus cuniculus [Yamano 1997a]
- benzenedihydrodiol + NADP+ -> ?; Oryctolagus cuniculus [Yamano 1997a]
- codeine + NAD(P)+ -> codeinone + NAD(P)H; Pseudomonas putida, Pseudomonas putida M10 [Bruce 1990]
- codeine + NAD(P)+ -> codeinone + NAD(P)H (codeine best substrate); Oryctolagus cuniculus [Yamano 1997a]
- codeine + NAD(P)+ -> codeinone + NAD(P)H (non-Theorell-Chance sequential ordered mechanism for codeine oxidation at pH 9.5; product: morphine dehydrogenase follows a Theorell-Chance mechanism for codeinone reduction at pH 7.0); Pseudomonas putida, Pseudomonas putida M10 [Walker 2000]
- codeine + NAD(P)+ -> codeinone + NAD(P)H (only weak enzyme activity for codeine); Mesocricetus auratus [Todaka 2000]
- codeine + NAD(P)+ -> codeinone + NAD(P)H (oxidation at 80% the rate of morphine oxidation); Cavia porcellus, Cavia porcellus Hartley [Yamano 1985]
- codeine + NAD(P)+ <=> codeinone + NAD(P)H (oxidation at 120% the rate of morphine oxidation; product: at pH 6.5, + NADPH, reduction of codeinone to codeine); Pseudomonas putida, Pseudomonas putida M10 [Bruce 1991]
- cyclohexene-2-ol + NADP+ -> cyclohexene-2-one + NADPH; Oryctolagus cuniculus [Yamano 1997a]
- dihydrocodeine + NADP+ -> dihydrocodeinone + NADPH; Cavia porcellus, Cavia porcellus Hartley, Pseudomonas putida, Pseudomonas putida M10, Oryctolagus cuniculus [Yamano 1985, Bruce 1991, Yamano 1997a]
- ethylmorphine + NAD(P)+ -> ?; Oryctolagus cuniculus [Yamano 1997a]
- ethylmorphine + NAD(P)+ -> ? (oxidation at 51% the rate of morphine oxidation); Cavia porcellus [Yamano 1985]
- morphine + NAD(P)+ => morphinone + NAD(P)H; Homo sapiens [Todaka 2005]
- morphine + NADP+ -> morphinone + NADPH + H+; Cavia porcellus, Cavia porcellus Hartley [Yamano 1986]
- morphine + NADP+ -> morphinone + NADPH + H+ (+ NAD+: enzyme activity ten times that with NADP+); Rattus norvegicus, Rattus norvegicus Wistar [Yamano 1997b]
- morphine + NADP+ -> morphinone + NADPH + H+ (enzyme acitivity with NAD+ four times that with NADP+); Oryctolagus cuniculus [Yamano 1997a]
- morphine + NADP+ -> morphinone + NADPH + H+ (enzyme activity only with NAD+); Mesocricetus auratus [Todaka 2000]
- morphine + NADP+ -> morphinone + NADPH + H+ (enzyme activity only with NADP+); Pseudomonas putida, Pseudomonas putida M10 [Bruce 1990, Bruce 1991]
- morphine + NADP+ -> morphinone + NADPH + H+ (product: production of morphinone demonstrated in vitro experiments); Cavia porcellus, Cavia porcellus Hartley [Yamano 1985]
- nalorphine + NAD(P)+ -> (5alpha)-3-hydroxy-17-(prop-2-en-1-yl)-7,8-didehydro-4,5-epoxymorphinan-6-one + NAD(P)H + H+ (best substrate, oxidation at 120% the rate of morphine oxidation); Cavia porcellus, Cavia porcellus Hartley [Yamano 1985]
- naloxone + NAD(P)H -> 6alpha-naloxol + NADP+ (product: stereospecific reduction); Cavia porcellus, Cavia porcellus Hartley [Yamano 1986]
- naloxone + NADH + H+ <=> ?; Cavia porcellus, Cavia porcellus Hartley [Yamano 1986]
- normorphine + NAD(P)+ -> ?; Oryctolagus cuniculus [Yamano 1997a]
- normorphine + NAD(P)+ -> ? (about 3 times better substrate than morphine); Cavia porcellus, Cavia porcellus Hartley [Yamano 1985]
- normorphine + NAD(P)+ -> ? (best substrate, oxidation at 139% the rate of morphine oxidation); Mesocricetus auratus [Todaka 2000]
- trans-1,4-decalindiol + NADP+ -> ? (about 30% of the activity observed with morphine); Cavia porcellus [Yamano 1985]
- trans-naphthalene dihydrodiol + NAD+ -> ?; Mesocricetus auratus [Endo 2015]
- trans-naphthalene dihydrodiol + NAD+ -> ? + NADH + H+; Oryctolagus cuniculus [Endo 2013]

Cofactors:
- the rabbit enzyme shows high coenzyme preference for NAD+ over NADP+. Also in the reverse reaction, the enzymes reduces several alpha-dicarbonyl compounds including S-camphorquinone using NADH as the coenzyme, exhibiting low Km values of 0.004-0.006 mM. The reductase activity of the enzyme determined with NADPH as the coenzyme is less than 40% of their NADH-linked activity; Oryctolagus cuniculus [Endo 2013]
- NAD(P)+; Homo sapiens [Todaka 2005]
- NAD(P)+ (NAD+ preferred cofactor); Oryctolagus cuniculus [Yamano 1997a]
- NAD(P)+ (utilized both with nearly equal efficiency); Cavia porcellus [Yamano 1985, Yamano 1986]
- NAD(P)H (NADPH: 2.7 times as effective as NADH); Cavia porcellus [Yamano 1986]
- NAD(P)H (enzyme specific for the proR hydrogen of NADPH); Pseudomonas putida [Walker 2000]
- NAD+; Oryctolagus cuniculus [Endo 2013]
- NAD+ (NADP+: only about one-tenth of activity with NAD+); Rattus norvegicus [Yamano 1997b]
- NAD+ (with NADP+ enzyme activity less than 5% those found with NAD+); Mesocricetus auratus [Todaka 2000]
- NADP+ (the Pseudomonas enzyme acts only with NADP+); Pseudomonas putida [Bruce 1990, Bruce 1991]

Activators (+):
- 2-mercaptoethanol (reversible); Cavia porcellus [Yamano 1985]

Inhibitors (-):
- 5beta-dihydrotestosterone, lithocholic acid, androsterone and estradiol inhibit competitively toward morphine binding; little inhibitory effect: indomethacin, prostaglandins E2, D2; no or weak inhibition by pyrazole, barbital; Oryctolagus cuniculus [Yamano 1997a]
- competitive inhibition: NADP+ with respect to NADPH, codeine with respect to codeinone; Pseudomonas putida [Walker 2000]
- competitive inhibitors: testosterone, 5alpha-androstan-17beta-ol-3-one, 5beta-androsteran-17beta-ol-3-one; no inhibition by indomethacine; no or weak inhibition by pyrazole, barbital; Mesocricetus auratus [Todaka 2000]
- no inhibition by EDTA, NEM, hydroxyquinoline; Pseudomonas putida [Bruce 1991]
- no inhibition by NEM, PCMB, iodoacetic acid; Cavia porcellus [Yamano 1985]
- no or poor inhibition by 7-hydroxyflavone, chrysin, quercetin, genistein, galangin, lithocholic acid, and zearalenone; Mesocricetus auratus [Endo 2015]
- no or weak inhibition by pyrazole, barbital; Cavia porcellus, Rattus norvegicus [Yamano 1986, Yamano 1997b]
- 1,10-phenanthroline; Pseudomonas putida [Bruce 1991]
- 2,2'-dipyridyl; Pseudomonas putida [Bruce 1991]
- 5alpha-dihydrotestosterone; Rattus norvegicus [Yamano 1997b]
- 5alpha-dihydrotestosterone (0.1 mM, complete inhibition); Homo sapiens [Todaka 2005]
- 5beta-dihydrotestosterone; Oryctolagus cuniculus, Rattus norvegicus [Yamano 1997a, Yamano 1997b]
- 5beta-dihydrotestosterone (0.1 mM, complete inhibition); Homo sapiens [Todaka 2005]
- androsterone; Rattus norvegicus [Yamano 1997b]
- androsterone (0.1 mM, 76% inhibition); Homo sapiens [Todaka 2005]
- Barbital (1mM, 68% inhibition); Homo sapiens [Todaka 2005]
- CdCl2 (dithiol modifier, strong competitive inhibitor to cofactor); Cavia porcellus [Yamano 1985]
- chenodeoxycholic acid (0.1 mM, 24% inhibition); Homo sapiens [Todaka 2005]
- cholic acid (0.1 mM, 10% inhibition); Homo sapiens [Todaka 2005]
- CuSO4; Cavia porcellus, Pseudomonas putida [Yamano 1986, Bruce 1991]
- epiandrosterone (0.1 mM, 77% inhibition); Homo sapiens [Todaka 2005]
- estradiol; Rattus norvegicus [Yamano 1997b]
- estradiol (0.1 mM, complete inhibition); Homo sapiens [Todaka 2005]
- Hexestrol; Oryctolagus cuniculus, Mesocricetus auratus [Endo 2013, Endo 2015]
- hinokitiol; Oryctolagus cuniculus, Mesocricetus auratus [Endo 2013, Endo 2015]
- icarisid II; Oryctolagus cuniculus [Endo 2013]
- ikarisoside A; Oryctolagus cuniculus [Endo 2013]
- indomethacin (1 mM, 84% inhibition); Homo sapiens [Todaka 2005]
- iodoacetate; Pseudomonas putida [Bruce 1991]
- kaempferol; Oryctolagus cuniculus [Endo 2013]
- Ketamine; Cavia porcellus, Mesocricetus auratus [Yamano 1986, Todaka 2000]
- Ketamine (1mM, 60% inhibition); Homo sapiens [Todaka 2005]
- lithocholic acid; Cavia porcellus [Yamano 1986]
- lithocholic acid (0.1 mM, 75% inhibition); Homo sapiens [Todaka 2005]
- lithocholic acid (moderate inhibitory effect); Mesocricetus auratus [Todaka 2000]
- naloxone (1mM, 61% inhibition); Homo sapiens [Todaka 2005]
- NEM; Oryctolagus cuniculus, Mesocricetus auratus [Yamano 1997a, Todaka 2000]
- NEM (inhibit activity at much higher concentration (e.g. at 1 mM)); Pseudomonas putida [Bruce 1991]
- noranhydroicaritin; Oryctolagus cuniculus [Endo 2013]
- p-chloromercuribenzoic acid; Oryctolagus cuniculus, Mesocricetus auratus [Yamano 1997a, Todaka 2000]
- Phenolphthalein; Oryctolagus cuniculus, Mesocricetus auratus [Endo 2013, Endo 2015]
- Phenylarsine oxide; Cavia porcellus, Oryctolagus cuniculus, Mesocricetus auratus [Yamano 1986, Yamano 1997a, Todaka 2000]
- Phenylarsine oxide (dithiol modifier, competitive inhibitor to cofactor binding and noncompetitively toward morphine binding); Cavia porcellus [Yamano 1985]
- prostaglandin E1; Cavia porcellus [Yamano 1986]
- pyrazole (1 mM, 20% inhibition); Homo sapiens [Todaka 2005]
- quercetin; Oryctolagus cuniculus, Rattus norvegicus [Yamano 1997a, Yamano 1997b, Endo 2013]
- quercetin (weak inhibitory effect); Mesocricetus auratus [Todaka 2000]
- quercitrin; Cavia porcellus, Oryctolagus cuniculus [Yamano 1986, Endo 2013]
- testosterone; Rattus norvegicus [Yamano 1997b]
- testosterone (0.1 mM, 100% inhibition); Homo sapiens [Todaka 2005]
- zearalenone; Oryctolagus cuniculus [Endo 2013]

IC50:
- 0.00065 mM for Phenolphthalein (pH 7.4, 25°C, recombinant enzyme); Mesocricetus auratus [Endo 2015]
- 0.0013 mM for Hexestrol (pH 7.4, 25°C, recombinant enzyme); Mesocricetus auratus [Endo 2015]
- 0.0032 mM for hinokitiol (pH 7.4, 25°C, recombinant enzyme); Mesocricetus auratus [Endo 2015]
- 0.0064 mM for noranhydroicaritin (pH 7.4, 25°C, recombinant enzyme); Oryctolagus cuniculus [Endo 2013]
- 0.007 mM for Phenolphthalein (pH 7.4, 25°C, recombinant enzyme); Oryctolagus cuniculus [Endo 2013]
- 0.013 mM for ikarisoside A (pH 7.4, 25°C, recombinant enzyme); Oryctolagus cuniculus [Endo 2013]
- 0.02 mM for kaempferol (above, pH 7.4, 25°C, recombinant enzyme); Oryctolagus cuniculus [Endo 2013]
- 0.026 mM for quercetin (pH 7.4, 25°C, recombinant enzyme); Oryctolagus cuniculus [Endo 2013]
- 0.037 mM for hinokitiol (pH 7.4, 25°C, recombinant enzyme); Oryctolagus cuniculus [Endo 2013]
- 0.04 mM for quercitrin (pH 7.4, 25°C, recombinant enzyme); Oryctolagus cuniculus [Endo 2013]
- 0.05 mM for icarisid II (above, pH 7.4, 25°C, recombinant enzyme); Oryctolagus cuniculus [Endo 2013]
- 0.05 mM for zearalenone (above, pH 7.4, 25°C, recombinant enzyme); Oryctolagus cuniculus [Endo 2013]
- 0.073 mM for Hexestrol (pH 7.4, 25°C, recombinant enzyme); Oryctolagus cuniculus [Endo 2013]

KM:
- Michaelis-Menten kinetics; Oryctolagus cuniculus [Endo 2013]
- 0.002 mM for 5alpha-androstan-17beta-ol-3-one (similar values of other 17beta-hydroxysteroids); Mesocricetus auratus [Todaka 2000]
- 0.0022 mM for NADH; Cavia porcellus [Yamano 1986]
- 0.0065 mM for NADPH; Cavia porcellus [Yamano 1986]
- 0.009 mM for testosterone (cosubstrate NAD+); Mesocricetus auratus [Todaka 2000]
- 0.015 mM for nalorphine (cosubstrate NAD+); Cavia porcellus [Yamano 1985]
- 0.02 mM for NAD+ (pH 7.4, 25°C); Oryctolagus cuniculus [Endo 2013]
- 0.027 mM for trans-naphthalene dihydrodiol (pH 7.4, 25°C); Oryctolagus cuniculus [Endo 2013]
- 0.033 mM for codeine (with NADP+); Cavia porcellus [Yamano 1985]
- 0.033 mM for NADH (pH 7.4, 25°C); Oryctolagus cuniculus [Endo 2013]
- 0.044 mM for codeine (with NADP+); Pseudomonas putida [Bruce 1991]
- 0.044 mM for normorphine (cosubstrate NAD+); Cavia porcellus [Yamano 1985]
- 0.048 mM for nalorphine (cosubstrate NADP+); Cavia porcellus [Yamano 1985]
- 0.07 mM for codeine (with NAD+); Oryctolagus cuniculus [Yamano 1997a]
- 0.079 mM for codeine (with NAD+); Cavia porcellus [Yamano 1985]
- 0.12 mM for 1-Indanol (cosubstrate NAD+); Oryctolagus cuniculus [Yamano 1997a]
- 0.12 mM for codeinone (cosubstrate NADPH); Pseudomonas putida [Walker 2000]
- 0.12 mM for morphine (cosubstrate NAD+); Cavia porcellus [Yamano 1985]
- 0.15 mM for normorphine (cosubstrate NADP+); Cavia porcellus [Yamano 1985]
- 0.27 mM for naloxone (cosubstrate NADPH); Cavia porcellus [Yamano 1986]
- 0.35 mM for NADP+; Pseudomonas putida [Bruce 1991]
- 0.39 mM for Dihydrocodeine (cosubstrate NAD+); Oryctolagus cuniculus [Yamano 1997a]
- 0.4 mM for ethylmorphine (cosubstrate NAD+); Cavia porcellus [Yamano 1985]
- 0.44 mM for naloxone (cosubstrate NADH); Cavia porcellus [Yamano 1986]
- 0.45 mM for codeine (cosubstrate NADP+); Pseudomonas putida [Walker 2000]
- 0.46 mM for morphine (cosubstrate NADP+); Pseudomonas putida [Bruce 1991]
- 0.49 mM for morphine (cosubstrate NADP+); Cavia porcellus [Yamano 1985]
- 0.52 mM for morphine (pH 7.4, 25°C); Oryctolagus cuniculus [Endo 2013]
- 0.54 mM for cyclohexene-2-ol (cosubstrate NAD+); Oryctolagus cuniculus [Yamano 1997a]
- 0.54 mM for Dihydrocodeine (cosubstrate NAD+); Cavia porcellus [Yamano 1985]
- 0.54 mM for morphine (cosubstrate NADP+); Pseudomonas putida [Walker 2000]
- 0.64 mM for normorphine (cosubstrate NAD+); Oryctolagus cuniculus [Yamano 1997a]
- 0.72 mM for morphine (cosubstrate NAD+); Oryctolagus cuniculus [Yamano 1997a]
- 0.92 mM for 3-hydroxyhexobarbital (cosubstrate NAD+); Oryctolagus cuniculus [Yamano 1997a]
- 1.25 mM for morphine (cosubstrate NAD+); Mesocricetus auratus [Todaka 2000]
- 1.48 mM for ethylmorphine (cosubstrate NAD+); Oryctolagus cuniculus [Yamano 1997a]
- 1.54 mM for ethylmorphine (cosubstrate NADP+); Cavia porcellus [Yamano 1985]
- 1.75 mM for benzenedihydrodiol (cosubstrate NAD+); Oryctolagus cuniculus [Yamano 1997a]
- 2.11 mM for Dihydrocodeine (cosubstrate NADP+); Cavia porcellus [Yamano 1985]
- 2.9 mM for morphine (cosubstrate NAD+, in the male adult rats); Rattus norvegicus [Yamano 1997b]
- 2.91 mM for Dihydrocodeine (cosubstrate NADP+); Pseudomonas putida [Bruce 1991]
- 3.3 mM for morphine (cosubstrate NAD+, in the female adult rats); Rattus norvegicus [Yamano 1997b]
- 5.5 mM for morphine; Homo sapiens [Todaka 2005]

kcat:
- 0.004 s-1 for NAD+ (pH 7.4, 25°C); Oryctolagus cuniculus [Endo 2013]
- 0.067 s-1 for trans-naphthalene dihydrodiol (pH 7.4, 25°C); Oryctolagus cuniculus [Endo 2013]
- 0.49 s-1 for morphine (pH 7.4, 25°C); Oryctolagus cuniculus [Endo 2013]

Specific activity:
- 0.08 µmol/min/mg (morphine, NADP+); Pseudomonas putida [Bruce 1991]
- 0.21 µmol/min/mg (morphine, NAD+); Mesocricetus auratus [Todaka 2000]
- 0.43 µmol/min/mg (morphine, NAD+); Oryctolagus cuniculus [Yamano 1997a]
- 0.53 µmol/min/mg (morphine, NAD+); Cavia porcellus [Yamano 1985]
- 0.86 µmol/min/mg (morphine, NADP+); Cavia porcellus [Yamano 1986]
- 0.9 µmol/min/mg (naloxone, NADPH); Cavia porcellus [Yamano 1986]
- 2.67 µmol/min/mg (morphine, NADP+); Pseudomonas putida [Bruce 1990]

Function:
- evolution (enzyme M6DH is a member of the aldoketo reductase (AKR) 1C subfamily in the AKR superfamily); Oryctolagus cuniculus, Mesocricetus auratus [Endo 2013, Endo 2015]
- physiological function (mammalian morphine 6-dehydrogenase converts morphine into a reactive electrophile, morphinone. M6DH is involved in the toxic action of morphine including the development of tolerance to this drug); Oryctolagus cuniculus [Endo 2013]

Localisation:
- cytosol; Cavia porcellus, Oryctolagus cuniculus, Mesocricetus auratus [Yamano 1985, Yamano 1986, Yamano 1997a, Todaka 2000]
- microsome; Homo sapiens [Todaka 2005]
- microsome (microsomal fraction); Oryctolagus cuniculus, Rattus norvegicus [Yamano 1997a, Yamano 1997b]

Source tissue:
- mRNA for AKR1C34 is expressed liver-specific in female hamsters and ubiquitously in male hamsters; Mesocricetus auratus [Endo 2015]
- ubiquitous expression in rabbit tissues; Oryctolagus cuniculus [Endo 2013]
- adrenal gland (high expression level of AKR1C26); Oryctolagus cuniculus [Endo 2013]
- adrenal gland (in male hamsters); Mesocricetus auratus [Endo 2015]
- bile; Rattus norvegicus [Yamano 1997b]
- colon (in male hamsters); Mesocricetus auratus [Endo 2015]
- heart (in female hamsters); Mesocricetus auratus [Endo 2015]
- kidney (high expression level of AKR1C26); Oryctolagus cuniculus [Endo 2013]
- kidney (in male hamsters); Mesocricetus auratus [Endo 2015]
- liver; Cavia porcellus, Oryctolagus cuniculus, Mesocricetus auratus, Homo sapiens [Yamano 1985, Yamano 1986, Yamano 1997a, Todaka 2000, Todaka 2005, Endo 2015]
- liver (high expression level of AKR1C26); Oryctolagus cuniculus [Endo 2013]
- small intestine (in male hamsters); Mesocricetus auratus [Endo 2015]
- stomach (high expression level of AKR1C26); Oryctolagus cuniculus [Endo 2013]
- testis (high expression level of AKR1C26); Oryctolagus cuniculus [Endo 2013]
- testis (in male hamsters); Mesocricetus auratus [Endo 2015]

Variants:
- C80S (change of cysteine to serine: significantly improved stability); Pseudomonas putida [Walker 2000]
- D47N (residue modified by site-directed mutagenesis, resulting in substantial loss of activity); Pseudomonas putida [Walker 2000]
- K76M (residue modified by site-directed mutagenesis, resulting in substantial loss of activity); Pseudomonas putida [Walker 2000]
- Y52F (F is incapable of acting as proton donor /aim: NAD+-dependent morphine dehydrogenase for biotransformation morphine-morphinone-hydromorphine, codeine-hydrocodone respectively (medically useful semisynthetic opiates)); Pseudomonas putida [Walker 1996]
- Y52F (residue modified by site-directed mutagenesis, resulting in substantial loss of activity); Pseudomonas putida [Walker 2000]

Subunits:
- monomer (1 * 310000, SDS-PAGE); Pseudomonas putida [Bruce 1991]
- monomer (1 * 38000, SDS-PAGE); Oryctolagus cuniculus, Mesocricetus auratus [Yamano 1997a, Todaka 2000]

Molecular weight:
- 29000 Da (gel filtration); Cavia porcellus [Yamano 1985]
- 31000 Da (denatured enzyme, SDS-PAGE); Pseudomonas putida [Bruce 1991]
- 31000 Da (native enzyme, gel filtration); Oryctolagus cuniculus [Yamano 1997a]
- 310000 Da (1 * 310000, SDS-PAGE); Pseudomonas putida [Bruce 1991]
- 31990 Da (based on sequence data); Pseudomonas putida [Walker 2000]
- 32000 Da (elecrospray mass spectrometer); Pseudomonas putida [Walker 2000]
- 32000 Da (native enzyme, gel filtration); Pseudomonas putida, Mesocricetus auratus [Bruce 1991, Todaka 2000]
- 36000 Da (denatured enzyme, SDS-PAGE); Oryctolagus cuniculus [Yamano 1997a]
- 38000 Da (1 * 38000, SDS-PAGE); Oryctolagus cuniculus [Yamano 1997a]
- 38000 Da (denatured enzyme, SDS-PAGE); Mesocricetus auratus [Todaka 2000]

pH optimum:
- 6.2 (with NADH als cofactor, 67 mM sodium phosphate buffer); Cavia porcellus [Yamano 1986]
- 6.5 (in presence of NADPH reduction of codeinone to codeine, in MOPS buffer); Pseudomonas putida [Bruce 1991]
- 6.8 (with NADPH as cofactor, 67 mM sodium phosphate buffer); Cavia porcellus [Yamano 1986]
- 7.4 (assay at); Oryctolagus cuniculus, Mesocricetus auratus [Endo 2013, Endo 2015]
- 8.6 (with NADP+ as cofactor, in glycine-NaCl-NaOH buffer); Oryctolagus cuniculus [Yamano 1997a]
- 9.1 (with NADP+ as cofactor, in tricine-NaOH buffer); Cavia porcellus [Yamano 1985]
- 9.3 (in different buffers); Rattus norvegicus [Yamano 1997b]
- 9.3 (in glycine-NaCl-NaOH buffer); Mesocricetus auratus [Todaka 2000]
- 9.4 (with NAD+ as cofactor, in glycine-NaCl-NaOH buffer); Oryctolagus cuniculus [Yamano 1997a]
- 9.5 (with NADP+ as cofactor, in glycine-NaOH buffer, oxidizing the C-6 hydroxy group of morphine and codeine); Pseudomonas putida [Bruce 1990, Bruce 1991]
- 9.7 (with NAD+ as cofactor, in glycine-NaCl-NaOH buffer); Cavia porcellus [Yamano 1985]
- 9.8; Homo sapiens [Todaka 2005]

Temperature optimum:
- 25 °C (assay at); Oryctolagus cuniculus, Mesocricetus auratus [Endo 2013, Endo 2015]
- 25 °C (enzyme assay); Cavia porcellus, Oryctolagus cuniculus, Mesocricetus auratus [Yamano 1985, Yamano 1997a, Todaka 2000]
- 30 °C (enzyme assay); Pseudomonas putida [Bruce 1990, Bruce 1991]
- 37 °C (enzyme assay, reduction of naloxone); Cavia porcellus [Yamano 1986]

pH stability:
- 6 (at pH6.0 more stable than at pH 8.0 on storage at 4°C); Cavia porcellus [Yamano 1986]
- 6 (in 50 mM sodium phosphate buffer + 100 mM 2-mercaptoethanol + NADP+ or NAD+ at least for a week stable at 2-4°C); Cavia porcellus [Yamano 1985]
- 8 (in 50 mM sodium phosphate buffer + 100 mM 2-mercaptoethanol + NAD+ at least for a week stable at 2-4°C); Cavia porcellus [Yamano 1985]

Stability:
- 2-mercaptoethanol stabilizes; Pseudomonas putida [Bruce 1991]
- 2-mercaptoethanol stabilizes during purification and storage, removal inactivates, reversible; Cavia porcellus [Yamano 1985]
- dithiothreitol stabilizes; Pseudomonas putida [Bruce 1990, Bruce 1991]
- enzyme stable without 2-mercaptoethanol; Oryctolagus cuniculus [Yamano 1997a]

Storage:
- -80°C, 10% loss of activity over 2 months; Pseudomonas putida [Bruce 1991]
- -80°C, 20% glycerol, v/v, stable at least four months; Oryctolagus cuniculus, Mesocricetus auratus [Yamano 1997a, Todaka 2000]
- 2-4°C, 50 mM sodium phosphate buffer + 100 mM 2-mercaptoethanol, pH 6., 90% of the activity retained with both NAD+ and NADP+ for a week; Cavia porcellus [Yamano 1985, Yamano 1986]
- 4°C, 80% of the activity after a week in 50 mM sodium phosphate buffer, pH 6.0, 100 mM 2-mercaptoethanol, more stable at pH 6.0 than at pH 8.0; Cavia porcellus [Yamano 1986]

Cloning:
- gene AKR1C26, DNA and amino acid sequence determination and analysis, sequence comparisons, recombinant expression of His-tagged enzyme in Escherichia coli strain BL21(DE3)pLysS; Oryctolagus cuniculus [Endo 2013]
- gene AKR1C34, cloned from liver, DNA and amino acid sequence determination and analysis, sequence comparisons, recombinant expression of His-tagged enzyme in Escherichia coli strain BL21(DE3)pLysS; Mesocricetus auratus [Endo 2015]
- gene encoding morphine dehydrogenase on natural plasmid, expressed in Escherichia coli; Pseudomonas putida [Walker 2000]
- plasmid containing the gene for morphine dehydrogenase: pMDH1.7; Pseudomonas putida [Walker 1996]

Purification:
- gel filtration, various chromatographic techniques; Cavia porcellus, Pseudomonas putida, Oryctolagus cuniculus, Mesocricetus auratus [Yamano 1985, Yamano 1986, Bruce 1990, Bruce 1991, Yamano 1997a, Todaka 2000]
- recombinant His-tagged enzyme from Escherichia coli strain BL21(DE3)pLysS by nickel affinity chromatography, ultrafiltration, and dialysis; Mesocricetus auratus [Endo 2015]

Names used:
- cf. EC 1.1.1.239; Oryctolagus cuniculus [Endo 2013]
- AKR1C34; Mesocricetus auratus [Endo 2015]
- M6DH; Oryctolagus cuniculus [Endo 2013]
- morphine-6-dehydrogenase (UniProt); Mesocricetus auratus [Endo 2015]
- naloxone reductase; Cavia porcellus [Yamano 1986]

References:
[Yamano 1985] Yamano, S; Kageura, E.; Ishida, T.; Toki, S. Purification and characterization of guinea pig liver morphine 6-dehydrogenase (1985), J. Biol. Chem., 260, 5259-5264.
[Yamano 1986] Yamano, S.; Nishida, F; Toki, S. Guinea-pig liver morphine 6-dehydrogenase as a naloxone reductase (1986), Biochem. Pharmacol., 35, 4321-4326.
[Bruce 1990] Bruce, N.C.; Wilmot, C.J.; Jordan, K.N.; Trebilcock, A.E.; Stephens, L.D.G.; Lowe, Ch.R. Microbial degradation of the morphine alkaloids: identification of morphinone as an intermediate in the metabolism of morphine by Pseudomonas putida M10 (1990), Arch. Microbiol., 154, 465-470.
[Bruce 1991] Bruce, N.C.; Wilmot, C.J.; Jordan, K.N.; Stephens, L.D.G.; Lowe, Ch.R. Microbial degradation of the morphine alkaloids (1991), Biochem. J., 274, 875-880.
[Walker 1996] Walker, E.H.; Bruce, N.C. Towards engineering an improved morphine dehydrogenase (1996), Ann. N. Y. Acad. Sci., 799, 6-10.
[Yamano 1997a] Yamano, S.; Ito, K.; Ogata, S.; Toki, S. Purification, characterization and partial primary structure of morphine 6-dehydrogenase from rabbit liver cytosol (1997), Arch. Biochem. Biophys., 341, 81-88.
[Yamano 1997b] Yamano, S.; Takahashi, A.; Todaka, T.; Toki, S. In vivo and in vitro formation of morphinone from morphine in rat (1997), Xenobiotica, 27, 645-656.
[Todaka 2000] Todaka, T.; Yamano, S.; Toki, S. Purification and characterization of NAD-dependent morphine 6-dehydrogenase from hamster liver cytosol, a new member of the aldo-keto reductase superfamily (2000), Arch. Biochem. Biophys., 374, 189-197.
[Walker 2000] Walker, E.H.; French, C.E.; Rathbone, D.A.; Bruce, N.C. Mechanistic studies of morphine dehydrogenase and stabilization against covalent inactivation (2000), Biochem. J., 345, 687-692.
[Todaka 2005] Todaka, T.; Ishida, T.; Kita, H.; Narimatsu, S.; Yamano, S. Bioactivation of morphine in human liver: isolation and identification of morphinone, a toxic metabolite (2005), Biol. Pharm. Bull., 28, 1275-1280.
[Endo 2013] Endo, S.; Matsunaga, T.; Fujimoto, A.; Kumada, S.; Arai, Y.; Miura, Y.; Mikamo, H.; El-Kabbani, O.; Yamano, S.; Iinuma, M.; Hara, A. Characterization of rabbit morphine 6-dehydrogenase and two NAD+-dependent 3alpha(17beta)-hydroxysteroid dehydrogenases (2013), Arch. Biochem. Biophys., 529, 131-139.
[Endo 2015] Endo, S.; Noda, M.; Ikari, A.; Tatematsu, K.; El-Kabbani, O.; Hara, A.; Kitade, Y.; Matsunaga, T. Characterization of hamster NAD+-dependent 3(17)beta-hydroxysteroid dehydrogenase belonging to the aldo-keto reductase 1C subfamily (2015), J. Biochem., 158, 425-434.